Schematic illustrating proposed mechanism of TLR4 activation and downstream signaling in the PVN hypertension
Toll-like receptor 4 inhibition within the paraventricular nucleus attenuates blood pressure and inflammatory response in a genetic model of hypertension. Rahul B Dange, et al. J Neuroinflammation. 2015;12:31. PMC4337244, Figure 8

Schematic illustrating proposed mechanism of TLR4 activation and downstream signaling in the PVN hypertension. One of the mechanisms of sustained elevation of blood pressure in essential hypertension could be due to increased activation of TLR4 in the PVN and subsequent activation of NFκB pathway to produce inflammatory alterations, sympathoexcitation, and cardiac hypertrophy. Blockade of TLR4 in the PVN attenuates hypertensive response and prevents detrimental inflammatory changes associated with hypertension. Besides reduction in MAP in VIPER treated SHR rats, we also observed reduction in plasma NE levels. Therefore these beneficial effects might be also due to reduction in plasma NE and HMGB1 levels as observed in this study: HMGB1, high mobility group box 1; MAP, mean arterial pressure; NE, norepinephrine; NFĸB, nuclear factor-kappa B; PVN, paraventricular nucleus; SHR, spontaneously hypertensive rat; TLR4, Toll-like receptor 4; VIPER, viral inhibitory peptide of TLR4.

Automatic matches of the figure's words to Homo sapiens gene names (unchecked): NFKB2, RELA, RELB, HMGB1, NFKB1, REL
